Increased, cholesterol synthesis enzymes leads to Increased, plasma low-density lipoprotein (LDL) cholesterol
Key event relationship 3368, AOP-Wiki
Upstream event: Increased, cholesterol synthesis enzymes
Downstream event: Increased, plasma low-density lipoprotein (LDL) cholesterol

Taxa (evidence): mammals (high)
Life stages: All life stages (moderate)
Sex: Unspecific (high)

Part of:
- Activation, Pregnane-X receptor, NR1I2 leads to increased plasma low-density lipoprotein (LDL) cholesterol via increased cholesterol synthesis (AOP 545)

Description:
Cholesterol has a variety of roles in organisms, including as a cellular membrane component that helps maintain structure and fluidity, and a precursor for steroid hormones (Sakakura et al. 2001; Horton et al. 2003; Howe et al. 2017). The cholesterol synthesis pathway involves a number of precursor molecules and enzymes (Sakakura et al. 2001; Itkonen et al. 2023), with high cholesterol levels acting as a negative feedback on additional cholesterol synthesis (Itkonen et al. 2023; MacFarlaine et al. 2014). Individuals with high levels of plasma low-density lipoprotein (LDL) cholesterol have departed from lipid homeostasis in maintaining cholesterol levels needed for typical function, and in displaying hypercholesterolemia are at greater risk of cardiovascular events (Lalanne et al. 2005; Lambert et al. 2006).

Evidence collection:
This Key Event Relationship was developed as part of an Environmental Protection Agency effort to represent putative AOPs from peer-reviewed literature which were heretofore unrepresented in the AOP-Wiki. Itkonen et al. (2023) focused on identifying Adverse Outcome Pathways that linked PXR activation to increased level of plasma low-density lipoprotein (LDL) cholesterol through review of existing literature, and provided initial network analysis.
Cited empirical studies are focused on increased cholesterol synthesis enzymes and resulting increased plasma low-density lipoprotein (LDL) cholesterol levels in mammals, in support of development of AOP 545 for Itkonen et al. (2023) content.
Authors of KER 3368 did a further evaluation of published peer-reviewed literature to provide additional evidence in support of the key event relationship.

Biological plausibility:
Cholesterol synthesis enzymes and plasma low-density lipoprotein (LDL) cholesterol levels have been studied in a variety of gene-knockout, gene transfection, and diet studies designed to disrupt maintenance of lipid homeostasis in laboratory mammals. Evidence from gene expression and protein expression studies show a consistent response in increase in cholesterol synthesis enzyme expression and plasma low-density lipoprotein (LDL) cholesterol levels, which reinforces the evidence for the enzymes role in biosynthesis of cholesterol. Cholesterol levels can also also be affected by changes in diet, uptake, and elimination (Duan et al. 2022).

Empirical evidence:
Species | Duration | Dose | Increased cholesterol synthesis enzymes? | Increased plasma LDL cholesterol? | Summary | Citation
Mouse (Mus musculus) | 2.5 days | Gene knockout study, high fat 2.0 % cholesterol diet. | yes | yes | Mice with knock-out INSIG regulator genes had increased gene and enzyme expression for loci involved in cholesterol synthesis versus wild-type mice (no statistical analysis), leading to statistically significant increased plasma cholesterol levels versus wild-type mice (type of cholesterol not measured but increased LDL is plausible). | Engleking et al. (2005)
Mouse (Mus musculus | 20 weeks | Gene knockout study | yes | yes | Mice with knock-out INSIG regulator genes had statistically significant increased gene expression for cholesterol synthesis enzymes and lipid synthesis activity, leading to statistically significant increased plasma cholesterol levels versus wild-type mice (type of cholesterol not measured but increased LDL is plausible). | MacFarlaine et al. (2014)
Mouse (Mus musculus) | 1 week | 100 mg/kg body weight efavirenz daily. | yes | yes | 8 week old C57BL/6 male mice exposed to efavirenz had statistically significant increased cholesterol biosynthesis enzyme squalene epoxidase (SQLE) gene expression and increased SQLE protein expression per immunoblot, leading to statistically significant increased cholesterol synthesis and statistically significant increased plasma LDL cholesterol levels versus control mice. | Gwag et al. (2019)

Taxonomic applicability:
Life Stage: All life stages.
Sex: Applies to both males and females.
Taxonomic: Primarily studied in humans and laboratory rodents.

References:
Duan, Y., Gong, K., Xu, S., Zhang, F., Meng, X., and Han, J. 2022. Regulation of cholesterol homeostasis in health and diseases: from mechanisms to targeted therapeutics. Signal Transduction and Targeted Therapy 7: 265.
Gwag, T., Meng, Z., Sui, Y., Helsley, R.N., Park, S.-H., Wang, S., Greenberg, R.N., and Zhou, C. 2019. Non-nucleoside reverse transcriptase inhibitor efavirenz activates PXR to induce hypercholesterolemia and hepatic steatosis. Journal of Hepatology 70: 930–940.
Horton, J.D., Shah, N.A., Warrington, J.A., Anderson, N.N., Park, S.W., Brown, M.S., and Goldstein, J.L. 2003. Combined analysis of oligonucleotide microarray data from transgenic and knockout mice identifies direct SREBP target genes. Proceedings of the National Academy of Sciences 100(21): 12027–12032.
Howe, V., Sharpe, L.J., Prabhu, A.V., and Brown, A.J. 2017. New insights into cellular cholesterol acquisition: promoter analysis of human HMGCR and SQLE, two key control enzymes in cholesterol synthesis. Biochim Biophys Acta 1862: 647–657.
Itkonen, A., Hakkola, J., and Rysa, J. 2023. Adverse outcome pathway for pregnane X receptor‑induced hypercholesterolemia. Archives of Toxicology 97: 2861–2877.
Lalanne, F., Lambert, G., Amar, M.J.A., Chetiveaux, M., Zair, Y., Jarnoux, A.-L., Ouguerram, K., Friburg, J., Seidah, N.G., Brewer, Jr., H.B., Krempf, M., and Costet, P. 2005. Wild-type PCSK9 inhibits LDL clearance but does not affect apoB-containing lipoprotein production in mouse and cultured cells. Journal of Lipid Research 46: 1312–1319.
Lambert, G., Jarnoux, A.-J., Pineau, T., Pape, O., Chetiveaux, M., Laboisse, C., Krempf, M., and Costet, P. 2006. Fasting induces hyperlipidemia in mice overexpressing Proprotein Convertase Subtilisin Kexin Type 9: Lack of modulation of very-low-density lipoprotein hepatic output by the low-density lipoprotein receptor. Endocrinology 147(10): 4985–4995.
MacFarlaine, M.R., Liang, G., and Engelking, L.J. 2014. Insig proteins mediate feedback inhibition of cholesterol synthesis in the intestine. The Journal of Biological Chemistry 289(4): 2148-2156.
Sakakura, Y., Shimano, H., Sone, H., Takahashi, A., Inoue, N., Toyshima, H., Suzuki, S. and Yamada, N. 2001. Sterol regulatory element-binding proteins induce an entire pathway of cholesterol synthesis. Biochemical and Biophysical Research Communications 286: 176–183.
NOTE: Italics indicate edits from John Frisch October 2024.